# (Gal)3 (GlcNAc)5 (Man)3 (Neu5Ac)2 (Asn)1
KEGG glycan G10747

Properties
  Mass: 2571.3 (Asn)
  Composition: (Gal)3 (GlcNAc)5 (Man)3 (Neu5Ac)2 (Asn)1

Cross-references
  CCSD
  GlyTouCan: G66282NU
  JCGGDB: JCGG-STR022038
